Type: synthetic organic, approved drug

Targets:
- 5-HT2A receptor [HTR2A] (antagonist; pKi 9.3; human; PMID 25120104, 24559051)
- D2 receptor [DRD2] (antagonist; pKi 7.5; human; PMID 25120104, 24559051)
- SERT [SLC6A4] (inhibitor, inhibition; pKi 7.2; human; PMID 25120104, 24559051)

Ligand: lumateperone